Organism: Geotalea uraniireducens (strain Rf4) (Geobacter uraniireducens)

Sub-pathway: menaquinol from 1,4-dihydroxy-2-naphthoate
Step 2 of 2: Ubiquinone/menaquinone biosynthesis C-methyltransferase UbiE, gene ubiE (Gura_1366), UniProt A5GA37, EC 2.1.1.163, 2.1.1.201
  a 2-demethylmenaquinol + S-adenosyl-L-methionine = a menaquinol + S-adenosyl-L-homocysteine + H(+) [RHEA:42640]
  a 2-methoxy-6-(all-trans-polyprenyl)benzene-1,4-diol + S-adenosyl-L-methionine = a 5-methoxy-2-methyl-3-(all-trans-polyprenyl)benzene-1,4-diol + S-adenosyl-L-homocysteine + H(+) [RHEA:28286]
  Evidence for the pathway: by sequence model

Pathway: menaquinone biosynthesis (quinol/quinone metabolism) in Geotalea uraniireducens (strain Rf4) (Geobacter uraniireducens).
